Reaction catalysed:
- 1-(5-phospho-beta-D-ribosyl)-ATP + diphosphate = 5-phospho-alpha-D-ribose 1-diphosphate + ATP
Rhea reactions: 1-(5-phospho-beta-D-ribosyl)-ATP + diphosphate = 5-phospho-alpha-D-ribose 1-diphosphate + ATP (RHEA:18473)
Cofactors recorded on its proteins: Mg(2+) (251)
Pathways recorded on its proteins:
- Amino-acid biosynthesis; L-histidine biosynthesis; L-histidine from 5-phospho-alpha-D-ribose 1-diphosphate (532)

Swiss-Prot proteins (532 in 530 organisms):
- Acaryochloris marina (strain MBIC 11017): hisG (B0C9G3)
- Acetivibrio thermocellus (strain ATCC 27405 / DSM 1237 / JCM 9322 / NBRC 103400 / NCIMB 10682 / NRRL B-4536 / VPI 7372) (Clostridium thermocellum): hisG (A3DJF0)
- Acidithiobacillus ferrooxidans (strain ATCC 23270 / DSM 14882 / CIP 104768 / NCIMB 8455) (Ferrobacillus ferrooxidans (strain ATCC 23270)): hisG (B7JA13)
- Acidithiobacillus ferrooxidans (strain ATCC 53993 / BNL-5-31) (Leptospirillum ferrooxidans (ATCC 53993)): hisG (B5EQE6)
- Acidovorax ebreus (strain TPSY) (Diaphorobacter sp. (strain TPSY)): hisG (B9MDV1)
- Acidovorax sp. (strain JS42): hisG (A1W428)
- Acinetobacter baylyi (strain ATCC 33305 / BD413 / ADP1): hisG (Q6FEC9)
- Actinobacillus pleuropneumoniae serotype 3 (strain JL03): hisG (B0BU47)
- Actinobacillus pleuropneumoniae serotype 5b (strain L20): hisG (A3N3V7)
- Actinobacillus pleuropneumoniae serotype 7 (strain AP76): hisG (B3GZG5)
- Aeromonas hydrophila subsp. hydrophila (strain ATCC 7966 / DSM 30187 / BCRC 13018 / CCUG 14551 / JCM 1027 / KCTC 2358 / NCIMB 9240 / NCTC 8049): hisG (A0KKB9)
- Aeromonas salmonicida (strain A449): hisG (A4SMP5)
- Afipia carboxidovorans (strain ATCC 49405 / DSM 1227 / KCTC 32145 / OM5) (Oligotropha carboxidovorans): hisG (B6JIW1)
- Agrobacterium fabrum (strain C58 / ATCC 33970) (Agrobacterium tumefaciens (strain C58)): hisG (Q8UHK1)
- Albidiferax ferrireducens (strain ATCC BAA-621 / DSM 15236 / T118) (Rhodoferax ferrireducens): hisG (Q21U97)
- Alcanivorax borkumensis (strain ATCC 700651 / DSM 11573 / NCIMB 13689 / SK2): hisG (Q0VS39)
- Aliivibrio fischeri (strain ATCC 700601 / ES114) (Vibrio fischeri): hisG (Q5E639)
- Aliivibrio fischeri (strain MJ11) (Vibrio fischeri): hisG (B5FD98)
- Aliivibrio salmonicida (strain LFI1238) (Vibrio salmonicida (strain LFI1238)): hisG (B6EJ87)
- Alkalilimnicola ehrlichii (strain ATCC BAA-1101 / DSM 17681 / MLHE-1): hisG (Q0A6H9)
- Alkaliphilus metalliredigens (strain QYMF): hisG (A6TKT0)
- Anaeromyxobacter dehalogenans (strain 2CP-C): hisG (Q2IMV6)
- Anaeromyxobacter dehalogenans (strain ATCC BAA-258 / DSM 21875 / 2CP-1): hisG (B8JAT9)
- Anaeromyxobacter sp. (strain Fw109-5): hisG (A7HI48)
- Anaeromyxobacter sp. (strain K): hisG (B4UAY5)
- Anoxybacillus flavithermus (strain DSM 21510 / WK1): hisG (B7GL41)
- Aquifex aeolicus (strain VF5): hisG (O67543)
- Arabidopsis thaliana (Mouse-ear cress): HISN1A (Q9S762), HISN1B (Q8GSJ1)
- Archaeoglobus fulgidus (strain ATCC 49558 / DSM 4304 / JCM 9628 / NBRC 100126 / VC-16): hisG (O29665)
- Aromatoleum aromaticum (strain DSM 19018 / LMG 30748 / EbN1) (Azoarcus sp. (strain EbN1)): hisG (Q5P789)
- Arthrobacter sp. (strain FB24): hisG (A0JVK4)
- Azoarcus olearius: hisG (A1K3M9)
- Azobacteroides pseudotrichonymphae genomovar. CFP2: hisG (B6YQ21)
- Azotobacter vinelandii (strain DJ / ATCC BAA-1303): hisG (C1DQ66)
- Bacillus anthracis: hisG (Q81T63)
- Bacillus anthracis (strain A0248): hisG (C3P501)
- Bacillus anthracis (strain CDC 684 / NRRL 3495): hisG (C3L9Q2)
- Bacillus cereus (strain 03BB102): hisG (C1EMQ2)
- Bacillus cereus (strain AH187): hisG (B7HKC9)
- Bacillus cereus (strain AH820): hisG (B7JFZ0)
- Bacillus cereus (strain ATCC 10987 / NRS 248): hisG (P62366)
- Bacillus cereus (strain ATCC 14579 / DSM 31 / CCUG 7414 / JCM 2152 / NBRC 15305 / NCIMB 9373 / NCTC 2599 / NRRL B-3711): hisG (Q81G07)
- Bacillus cereus (strain B4264): hisG (B7HHG0)
- Bacillus cereus (strain G9842): hisG (B7IN98)
- Bacillus cereus (strain Q1): hisG (B9IUZ5)
- Bacillus cereus (strain ZK / E33L): hisG (Q63DX3)
- Bacillus cytotoxicus (strain DSM 22905 / CIP 110041 / 391-98 / NVH 391-98): hisG (A7GMU5)
- Bacillus licheniformis (strain ATCC 14580 / DSM 13 / JCM 2505 / CCUG 7422 / NBRC 12200 / NCIMB 9375 / NCTC 10341 / NRRL NRS-1264 / Gibson 46): hisG (Q65EF8)
- Bacillus mycoides (strain KBAB4) (Bacillus weihenstephanensis): hisG (A9VLH2)
- Bacillus pumilus (strain SAFR-032): hisG (A8FHR4)
- Bacillus subtilis (strain 168): hisG (O34520)
- Bacillus thuringiensis subsp. konkukian (strain 97-27): hisG (Q6HLE8)
- Bacillus velezensis (strain DSM 23117 / BGSC 10A6 / LMG 26770 / FZB42) (Bacillus amyloliquefaciens subsp. plantarum): hisG (A7Z967)
- Bacteroides fragilis (strain ATCC 25285 / DSM 2151 / CCUG 4856 / JCM 11019 / LMG 10263 / NCTC 9343 / Onslow / VPI 2553 / EN-2): hisG (Q5LAZ7)
- Bacteroides fragilis (strain YCH46): hisG (Q64RE6)
- Bacteroides thetaiotaomicron (strain ATCC 29148 / DSM 2079 / JCM 5827 / CCUG 10774 / NCTC 10582 / VPI-5482 / E50): hisG (Q8ABB0)
- Baumannia cicadellinicola subsp. Homalodisca coagulata: hisG (Q1LT66)
- Bifidobacterium adolescentis (strain ATCC 15703 / DSM 20083 / NCTC 11814 / E194a): hisG (A1A1J3)
- Bifidobacterium animalis subsp. lactis (strain AD011): hisG (B8DUC3)
- Bifidobacterium longum (strain DJO10A): hisG (B3DS05)
- Bifidobacterium longum (strain NCC 2705): hisG (Q8G695)
- Bifidobacterium longum subsp. infantis (strain ATCC 15697 / DSM 20088 / JCM 1222 / NCTC 11817 / S12): hisG (B7GRM4)
- Blochmanniella floridana: hisG (Q7VQX1)
- Blochmanniella pennsylvanica (strain BPEN): hisG (Q492K4)
- Bordetella avium (strain 197N): hisG (Q2KTT7)
- Bordetella bronchiseptica (strain ATCC BAA-588 / NCTC 13252 / RB50) (Alcaligenes bronchisepticus): hisG (Q7WDY5)
- Bordetella parapertussis (strain 12822 / ATCC BAA-587 / NCTC 13253): hisG (Q7W2Y5)
- Bordetella pertussis (strain Tohama I / ATCC BAA-589 / NCTC 13251): hisG (Q7VSZ2)
- Brachyspira hyodysenteriae (strain ATCC 49526 / WA1): hisG (C0QWY0)
- Bradyrhizobium diazoefficiens (strain JCM 10833 / BCRC 13528 / IAM 13628 / NBRC 14792 / USDA 110): hisG (Q89DB4)
- Bradyrhizobium sp. (strain BTAi1 / ATCC BAA-1182): hisG (A5ECJ5)
- Bradyrhizobium sp. (strain ORS 278): hisG (A4Z0T3)
- Brucella abortus (strain 2308): hisG (Q2YIJ9)
- Brucella abortus (strain S19): hisG (B2SCY9)
- Brucella abortus biovar 1 (strain 9-941): hisG (Q579Q6)
- Brucella anthropi (strain ATCC 49188 / DSM 6882 / CCUG 24695 / JCM 21032 / LMG 3331 / NBRC 15819 / NCTC 12168 / Alc 37) (Ochrobactrum anthropi): hisG (A6X3C3)
- Brucella canis (strain ATCC 23365 / NCTC 10854 / RM-666): hisG (A9MDU6)
- Brucella melitensis biotype 1 (strain ATCC 23456 / CCUG 17765 / NCTC 10094 / 16M): hisG (Q8YB47)
- Brucella melitensis biotype 2 (strain ATCC 23457): hisG (C0RKC9)
- Brucella ovis (strain ATCC 25840 / 63/290 / NCTC 10512): hisG (A5VTT6)
- Brucella suis (strain ATCC 23445 / NCTC 10510): hisG (A9WXP5)
- Brucella suis biovar 1 (strain 1330): hisG (Q8FX92)
- Buchnera aphidicola subsp. Acyrthosiphon pisum (strain 5A): hisG (B8D8Q1)
- Buchnera aphidicola subsp. Acyrthosiphon pisum (strain APS) (Acyrthosiphon pisum symbiotic bacterium): hisG (P57200)
- Buchnera aphidicola subsp. Acyrthosiphon pisum (strain Tuc7): hisG (B8D705)
- Buchnera aphidicola subsp. Baizongia pistaciae (strain Bp): hisG (P59453)
- Buchnera aphidicola subsp. Diuraphis noxia: hisG (Q9RQ89)
- Buchnera aphidicola subsp. Melaphis rhois: hisG (Q9RQ83)
- Buchnera aphidicola subsp. Schizaphis graminum (strain Sg): hisG (Q9ZHE7)
- Buchnera aphidicola subsp. Schlechtendalia chinensis: hisG (Q9RQ86)
- Burkholderia ambifaria (strain ATCC BAA-244 / DSM 16087 / CCUG 44356 / LMG 19182 / AMMD) (Burkholderia cepacia (strain AMMD)): hisG (Q0BIX1)
- Burkholderia ambifaria (strain MC40-6): hisG (B1YRV4)
- Burkholderia cenocepacia (strain ATCC BAA-245 / DSM 16553 / LMG 16656 / NCTC 13227 / J2315 / CF5610) (Burkholderia cepacia (strain J2315)): hisG (B4E634)
- Burkholderia cenocepacia (strain HI2424): hisG (A0K3V1)
- Burkholderia lata (strain ATCC 17760 / DSM 23089 / LMG 22485 / NCIMB 9086 / R18194 / 383): hisG (Q39K92)
- Burkholderia mallei (strain ATCC 23344): hisG (Q62GD8)
- Burkholderia mallei (strain NCTC 10229): hisG (A2S747)
- Burkholderia mallei (strain NCTC 10247): hisG (A3MPV1)
- Burkholderia mallei (strain SAVP1): hisG (A1V8G8)
- Burkholderia multivorans (strain ATCC 17616 / 249): hisG (Q845V4)
- Burkholderia orbicola (strain AU 1054): hisG (Q1BS24)
- Burkholderia orbicola (strain MC0-3): hisG (B1JU98)
- Burkholderia pseudomallei (strain 1106a): hisG (A3P034)
- Burkholderia pseudomallei (strain 1710b): hisG (Q3JMZ5)
- Burkholderia pseudomallei (strain 668): hisG (A3NEA0)
- Burkholderia pseudomallei (strain K96243): hisG (Q63Q85)
- Burkholderia thailandensis (strain ATCC 700388 / DSM 13276 / CCUG 48851 / CIP 106301 / E264): hisG (Q2SUA1)
- Burkholderia vietnamiensis (strain G4 / LMG 22486) (Burkholderia cepacia (strain R1808)): hisG (A4JAW2)
- Caldanaerobacter subterraneus subsp. tengcongensis (strain DSM 15242 / JCM 11007 / NBRC 100824 / MB4) (Thermoanaerobacter tengcongensis): hisG (Q8R881)
- Caldicellulosiruptor bescii (strain ATCC BAA-1888 / DSM 6725 / KCTC 15123 / Z-1320) (Anaerocellum thermophilum): hisG (B9MJR9)
- Caldicellulosiruptor saccharolyticus (strain ATCC 43494 / DSM 8903 / Tp8T 6331): hisG (A4XL26)
- Campylobacter concisus (strain 13826): hisG (A7ZF95)
- Campylobacter curvus (strain 525.92): hisG (A7GX39)
- Campylobacter fetus subsp. fetus (strain 82-40): hisG (A0RQ26)
- Campylobacter jejuni (strain RM1221): hisG (Q5HSJ4)
- Campylobacter jejuni subsp. doylei (strain ATCC BAA-1458 / RM4099 / 269.97): hisG (A7H5U7)
- Campylobacter jejuni subsp. jejuni serotype O:2 (strain ATCC 700819 / NCTC 11168): hisG (Q9PM78)
- Campylobacter jejuni subsp. jejuni serotype O:23/36 (strain 81-176): hisG (A1W1J9)
- Campylobacter jejuni subsp. jejuni serotype O:6 (strain 81116 / NCTC 11828): hisG (A8FNQ9)
- Campylobacter lari (strain RM2100 / D67 / ATCC BAA-1060): hisG (B9KEH8)
- Candida albicans (strain SC5314 / ATCC MYA-2876) (Yeast): HIS1 (P46586)
- Candida glabrata (strain ATCC 2001 / BCRC 20586 / JCM 3761 / NBRC 0622 / NRRL Y-65 / CBS 138) (Yeast) (Nakaseomyces glabratus): HIS1 (Q6FLT7)
- Carboxydothermus hydrogenoformans (strain ATCC BAA-161 / DSM 6008 / Z-2901): hisG (Q3AD54)
- Caulobacter vibrioides (strain ATCC 19089 / CIP 103742 / CB 15) (Caulobacter crescentus): hisG (Q9A2P5)
- Caulobacter vibrioides (strain NA1000 / CB15N) (Caulobacter crescentus): hisG (B8H5P6)
- Cereibacter sphaeroides (strain ATCC 17023 / DSM 158 / JCM 6121 / CCUG 31486 / LMG 2827 / NBRC 12203 / NCIMB 8253 / ATH 2.4.1.) (Rhodobacter sphaeroides): hisG (O08385)
- Chelativorans sp. (strain BNC1): hisG (Q11LA2)
- Chlorobaculum parvum (strain DSM 263 / NCIMB 8327) (Chlorobium vibrioforme subsp. thiosulfatophilum): hisG (B3QR09)
- Chlorobaculum tepidum (strain ATCC 49652 / DSM 12025 / NBRC 103806 / TLS) (Chlorobium tepidum): hisG (Q8KB10)
- Chlorobium chlorochromatii (strain CaD3): hisG (Q3AU36)
- Chlorobium luteolum (strain DSM 273 / BCRC 81028 / 2530) (Pelodictyon luteolum): hisG (Q3B6A2)
- Chlorobium phaeobacteroides (strain DSM 266 / SMG 266 / 2430): hisG (A1BIW8)
- Chlorobium phaeovibrioides (strain DSM 265 / 1930) (Prosthecochloris vibrioformis (strain DSM 265)): hisG (A4SCX0)
- Chromobacterium violaceum (strain ATCC 12472 / DSM 30191 / JCM 1249 / CCUG 213 / NBRC 12614 / NCIMB 9131 / NCTC 9757 / MK): hisG (Q7P0F7)
- Chromohalobacter israelensis (strain ATCC BAA-138 / DSM 3043 / CIP 106854 / NCIMB 13768 / 1H11) (Chromohalobacter salexigens): hisG (Q1QVE4)
- Citrifermentans bemidjiense (strain ATCC BAA-1014 / DSM 16622 / JCM 12645 / Bem) (Geobacter bemidjiensis): hisG (B5EDS0)
- Clostridioides difficile (strain 630) (Peptoclostridium difficile): hisG (Q18C67)
- Clostridium acetobutylicum (strain ATCC 824 / DSM 792 / JCM 1419 / IAM 19013 / LMG 5710 / NBRC 13948 / NRRL B-527 / VKM B-1787 / 2291 / W): hisG (Q97KI3)
- Clostridium botulinum (strain 657 / Type Ba4): hisG (C3KVX0)
- Clostridium botulinum (strain ATCC 19397 / Type A): hisG (A7FU76)
- Clostridium botulinum (strain Kyoto / Type A2): hisG (C1FN36)
- Clostridium botulinum (strain Langeland / NCTC 10281 / Type F): hisG (A7GDQ1)
- Clostridium botulinum (strain Okra / Type B1): hisG (B1ILA4)
- Clostridium kluyveri (strain ATCC 8527 / DSM 555 / NBRC 12016 / NCIMB 10680 / K1): hisG (A5N7Q5)
- Clostridium kluyveri (strain NBRC 12016): hisG (B9E166)
- Clostridium novyi (strain NT): hisG (A0PXP3)
- Corynebacterium aurimucosum (strain ATCC 700975 / DSM 44827 / CIP 107346 / CN-1) (Corynebacterium nigricans): hisG (C3PG93)
- Corynebacterium diphtheriae (strain ATCC 700971 / NCTC 13129 / Biotype gravis): hisG (P60803)
- Corynebacterium efficiens (strain DSM 44549 / YS-314 / AJ 12310 / JCM 11189 / NBRC 100395): hisG (Q8FTD5)
- Corynebacterium glutamicum (strain ATCC 13032 / DSM 20300 / JCM 1318 / BCRC 11384 / CCUG 27702 / LMG 3730 / NBRC 12168 / NCIMB 10025 / NRRL B-2784 / 534): hisG (Q9Z472)
- Corynebacterium glutamicum (strain R): hisG (A4QE90)
- Corynebacterium jeikeium (strain K411): hisG (Q4JVP1)
- Corynebacterium kroppenstedtii (strain DSM 44385 / JCM 11950 / CIP 105744 / CCUG 35717): hisG (C4LIL5)
- Crocosphaera subtropica (strain ATCC 51142 / BH68) (Cyanothece sp. (strain ATCC 51142)): hisG (B1WSL8)
- Cupriavidus metallidurans (strain ATCC 43123 / DSM 2839 / NBRC 102507 / CH34) (Ralstonia metallidurans): hisG (Q1LIA5)
- Cupriavidus necator (strain ATCC 17699 / DSM 428 / KCTC 22496 / NCIMB 10442 / H16 / Stanier 337) (Ralstonia eutropha): hisG (Q0K686)
- Cupriavidus pinatubonensis (strain JMP 134 / LMG 1197) (Cupriavidus necator (strain JMP 134)): hisG (Q46WL1)
- Cupriavidus taiwanensis (strain DSM 17343 / BCRC 17206 / CCUG 44338 / CIP 107171 / LMG 19424 / R1) (Ralstonia taiwanensis (strain LMG 19424)): hisG (B3R7A1)
- Cyanothece sp. (strain PCC 7425 / ATCC 29141): hisG (B8HQZ8)
- Cytophaga hutchinsonii (strain ATCC 33406 / DSM 1761 / CIP 103989 / NBRC 15051 / NCIMB 9469 / D465): hisG (Q11TY6)
- Debaryomyces hansenii (strain ATCC 36239 / CBS 767 / BCRC 21394 / JCM 1990 / NBRC 0083 / IGC 2968) (Yeast) (Torulaspora hansenii): HIS1 (Q6BRU4)
- Dechloromonas aromatica (strain RCB): hisG (Q47AL4)
- Deinococcus deserti (strain DSM 17065 / CIP 109153 / LMG 22923 / VCD115): hisG (C1CVJ5)
- Deinococcus geothermalis (strain DSM 11300 / CIP 105573 / AG-3a): hisG (Q1J0A0)
- Deinococcus radiodurans (strain ATCC 13939 / DSM 20539 / JCM 16871 / CCUG 27074 / LMG 4051 / NBRC 15346 / NCIMB 9279 / VKM B-1422 / R1): hisG (Q9RUE2)
- Desulfatibacillum aliphaticivorans: hisG (B8FLE8)
- Desulfitobacterium hafniense (strain DSM 10664 / DCB-2): hisG (B8FP18)
- Desulfitobacterium hafniense (strain Y51): hisG (Q24QI9)
- Desulforudis audaxviator (strain MP104C): hisG (B1I190)
- Desulfosudis oleivorans (strain DSM 6200 / JCM 39069 / Hxd3) (Desulfococcus oleovorans): hisG (A8ZXG7)
- Dictyoglomus thermophilum (strain ATCC 35947 / DSM 3960 / H-6-12): hisG (B5YE84)
- Dictyoglomus turgidum (strain DSM 6724 / Z-1310): hisG (B8E2C2)
- Ectopseudomonas mendocina (strain ymp) (Pseudomonas mendocina): hisG (A4XQN5)
- Edwardsiella ictaluri (strain 93-146): hisG (C5BG10)
- Enterobacter sp. (strain 638): hisG (A4WC68)
- Eremothecium gossypii (strain ATCC 10895 / CBS 109.51 / FGSC 9923 / NRRL Y-1056) (Yeast) (Ashbya gossypii): HIS1 (Q75AK8)
- Erwinia tasmaniensis (strain DSM 17950 / CFBP 7177 / CIP 109463 / NCPPB 4357 / Et1/99): hisG (B2VFL7)
- Escherichia coli (strain 55989 / EAEC): hisG (B7L9P6)
- Escherichia coli (strain ATCC 8739 / DSM 1576 / NBRC 3972 / NCIMB 8545 / WDCM 00012 / Crooks): hisG (B1IZ55)
- Escherichia coli (strain K12 / DH10B): hisG (B1X6V6)
- Escherichia coli (strain K12 / MC4100 / BW2952): hisG (C4ZSA8)
- Escherichia coli (strain K12): hisG (P60757)
- Escherichia coli (strain SE11): hisG (B6I846)
- Escherichia coli (strain SMS-3-5 / SECEC): hisG (B1LP22)
- Escherichia coli (strain UTI89 / UPEC): hisG (Q1RA54)
- Escherichia coli O127:H6 (strain E2348/69 / EPEC): hisG (B7UT56)
- Escherichia coli O139:H28 (strain E24377A / ETEC): hisG (A7ZNJ1)
- Escherichia coli O157:H7: hisG (Q8X8T4)
- Escherichia coli O157:H7 (strain EC4115 / EHEC): hisG (B5YU75)
- Escherichia coli O17:K52:H18 (strain UMN026 / ExPEC): hisG (B7NC59)
- Escherichia coli O1:K1 / APEC: hisG (A1ACN1)
- Escherichia coli O45:K1 (strain S88 / ExPEC): hisG (B7MDH3)
- Escherichia coli O6:H1 (strain CFT073 / ATCC 700928 / UPEC): hisG (P60758)
- Escherichia coli O6:K15:H31 (strain 536 / UPEC): hisG (Q0TG68)
- Escherichia coli O7:K1 (strain IAI39 / ExPEC): hisG (B7NQH1)
- Escherichia coli O8 (strain IAI1): hisG (B7M3Z8)
- Escherichia coli O81 (strain ED1a): hisG (B7MWT8)
- Escherichia coli O9:H4 (strain HS): hisG (A8A1P3)
- Escherichia fergusonii (strain ATCC 35469 / DSM 13698 / CCUG 18766 / IAM 14443 / JCM 21226 / LMG 7866 / NBRC 102419 / NCTC 12128 / CDC 0568-73): hisG (B7LUF0)
- Gemmatimonas aurantiaca (strain DSM 14586 / JCM 11422 / NBRC 100505 / T-27): hisG (C1A4M2)
- Geobacillus kaustophilus (strain HTA426): hisG (Q5KVC5)
- Geobacillus sp. (strain WCH70): hisG (C5D7P3)
- Geobacillus thermodenitrificans (strain NG80-2): hisG (A4ISR7)
- Geobacter metallireducens (strain ATCC 53774 / DSM 7210 / GS-15): hisG (Q39YP8)
- Geobacter sp. (strain M21): hisG (C6E7G0)
- Geobacter sulfurreducens (strain ATCC 51573 / DSM 12127 / PCA): hisG1 (P60804), hisG2 (P60836)
- Geotalea daltonii (strain DSM 22248 / JCM 15807 / FRC-32) (Geobacter daltonii): hisG (B9M8U7)
- Geotalea uraniireducens (strain Rf4) (Geobacter uraniireducens): hisG (A5G6I5)
- Gloeobacter violaceus (strain ATCC 29082 / PCC 7421): hisG (Q7NFZ1)
- Gloeothece citriformis (strain PCC 7424) (Cyanothece sp. (strain PCC 7424)): hisG (B7KGT7)
- Gluconobacter oxydans (strain 621H) (Gluconobacter suboxydans): hisG (Q5FS84)
- Haemophilus influenzae (strain 86-028NP): hisG (Q4QN75)
- Haemophilus influenzae (strain ATCC 51907 / DSM 11121 / KW20 / Rd): hisG (P43853)
- Haemophilus influenzae (strain PittEE): hisG (A5UA21)
- Haemophilus influenzae (strain PittGG): hisG (A5UGY0)
- Hahella chejuensis (strain KCTC 2396): hisG (Q2SBJ5)
- Halalkalibacterium halodurans (strain ATCC BAA-125 / DSM 18197 / FERM 7344 / JCM 9153 / C-125) (Bacillus halodurans): hisG (Q9K6Z1)
- Haloarcula marismortui (strain ATCC 43049 / DSM 3752 / JCM 8966 / VKM B-1809) (Halobacterium marismortui): hisG (Q5UYR5)
- Halobacterium salinarum (strain ATCC 29341 / DSM 671 / R1): hisG (B0R7E9)
- Halobacterium salinarum (strain ATCC 700922 / JCM 11081 / NRC-1) (Halobacterium halobium): hisG (Q9HN53)
- Haloquadratum walsbyi (strain DSM 16790 / HBSQ001): hisG (Q18EV8)
- Halorhodospira halophila (strain DSM 244 / SL1) (Ectothiorhodospira halophila (strain DSM 244 / SL1)): hisG (A1WYW5)
- Halorubrum lacusprofundi (strain ATCC 49239 / DSM 5036 / JCM 8891 / ACAM 34): hisG (B9LU14)
- Halothermothrix orenii (strain H 168 / OCM 544 / DSM 9562): hisG (B8D111)
- Helicobacter hepaticus (strain ATCC 51449 / 3B1): hisG (Q7VJU4)
- Herminiimonas arsenicoxydans: hisG (A4G9J2)
- Hydrogenobaculum sp. (strain Y04AAS1): hisG (B4U858)
- Hydrogenovibrio crunogenus (strain DSM 25203 / XCL-2) (Thiomicrospira crunogena): hisG (Q31GZ0)
- Ignicoccus hospitalis (strain KIN4/I / DSM 18386 / JCM 14125): hisG (A8AAI4)
- Janthinobacterium sp. (strain Marseille) (Minibacterium massiliensis): hisG (A6T382)
- Klebsiella pneumoniae: hisG (P05148)
- Klebsiella pneumoniae subsp. pneumoniae (strain ATCC 700721 / MGH 78578): hisG (A6TBC2)
- Klebsiella variicola (strain 342) (Klebsiella pneumoniae): hisG (B5XPE8)
- Kluyveromyces lactis (strain ATCC 8585 / CBS 2359 / DSM 70799 / NBRC 1267 / NRRL Y-1140 / WM37) (Yeast) (Candida sphaerica): HIS1 (Q6CID6)
- Kocuria rhizophila (strain ATCC 9341 / DSM 348 / NBRC 103217 / DC2201): hisG (B2GGU8)
- Koribacter versatilis (strain Ellin345): hisG (Q1IKB7)
- Lachnoclostridium phytofermentans (strain ATCC 700394 / DSM 18823 / ISDg) (Clostridium phytofermentans): hisG (A9KNX6)
- Lachnospira eligens (strain ATCC 27750 / DSM 3376 / VPI C15-48 / C15-B4) (Eubacterium eligens): hisG (C4Z0B1)
- Lacticaseibacillus casei (strain BL23) (Lactobacillus casei): hisG (B3WED6)
- Lacticaseibacillus paracasei (strain ATCC 334 / BCRC 17002 / CCUG 31169 / CIP 107868 / KCTC 3260 / NRRL B-441) (Lactobacillus paracasei): hisG (Q039B0)
- Lactiplantibacillus plantarum (strain ATCC BAA-793 / NCIMB 8826 / WCFS1) (Lactobacillus plantarum): hisG (Q88UD9)
- Lactococcus lactis subsp. cremoris (strain MG1363): hisG (A2RKS3)
- Lactococcus lactis subsp. lactis (strain IL1403) (Streptococcus lactis): hisG (Q02129)
- Leptospira biflexa serovar Patoc (strain Patoc 1 / ATCC 23582 / Paris): hisG (B0SM42)
- Leptospira biflexa serovar Patoc (strain Patoc 1 / Ames): hisG (B0SDL3)
- Leptospira borgpetersenii serovar Hardjo-bovis (strain JB197): hisG (Q04U38)
- Leptospira borgpetersenii serovar Hardjo-bovis (strain L550): hisG (Q04ZI7)
- Leptospira interrogans serogroup Icterohaemorrhagiae serovar Lai (strain 56601): hisG (Q8F6P1)
- Leptospira interrogans serogroup Icterohaemorrhagiae serovar copenhageni (strain Fiocruz L1-130): hisG (P62382)
- Leptothrix cholodnii (strain ATCC 51168 / LMG 8142 / SP-6) (Leptothrix discophora (strain SP-6)): hisG (B1XX72)
- Listeria innocua serovar 6a (strain ATCC BAA-680 / CLIP 11262): hisG (Q92E83)
- Listeria monocytogenes serotype 4a (strain HCC23): hisG (B8DA57)
- Listeria monocytogenes serotype 4b (strain CLIP80459): hisG (C1L0J7)
- Listeria monocytogenes serotype 4b (strain F2365): hisG (Q722Y2)
- Listeria monocytogenes serovar 1/2a (strain ATCC BAA-679 / EGD-e): hisG (Q8Y9G0)
- Listeria welshimeri serovar 6b (strain ATCC 35897 / DSM 20650 / CCUG 15529 / CIP 8149 / NCTC 11857 / SLCC 5334 / V8): hisG (A0AG20)
- Lysinibacillus sphaericus (strain C3-41): hisG (B1HVP7)
- Mannheimia succiniciproducens (strain KCTC 0769BP / MBEL55E): hisG (Q65RB0)
- Maricaulis maris (strain MCS10) (Caulobacter maris): hisG (Q0AP80)

This is EC 2.4.2.17, ATP phosphoribosyltransferase.
Other names: phosphoribosyl-ATP diphosphorylase; phosphoribosyl-ATP pyrophosphorylase
Class: Transferases (EC 2.-.-.-) > Glycosyltransferases (EC 2.4.-.-) > Pentosyltransferases (EC 2.4.2.-)
Comments:
- Involved in histidine biosynthesis. (part 1 of 2)
